Phylloquinone biosynthetic pathway in Chlamydomonas reinhardtii.The gene products encoding each step in Chlamydomonas are indicated
Isolation and characterization of mutants corresponding to the MENA, MENB, MENC and MENE enzymatic steps of 5′‐monohydroxyphylloquinone biosynthesis in Chlamydomonas reinhardtii . Barbara Emonds‐Alt, et al. Plant J. 2017 Jan;89(1):141-154. PMC5299476, F6

Phylloquinone biosynthetic pathway in Chlamydomonas reinhardtii.The gene products encoding each step in Chlamydomonas are indicated. The PHYLLO protein contains catalytic domains corresponding to MenF, MenD, MenH and MenC of the menaquinone pathway. MENE, MENB and TEH4 possess peroxisome‐targeting sequences suggesting a compartmentalized phylloquinone biosynthesis pathway similar to that of land plants (see text for details). Solid black boxes indicate that mutants have been characterized, dotted black boxes specify putative men proteins and grey arrows designate uncharacterized membrane trafficking steps (see text for details). MENF, isochorismate synthase; MEND, SEPHCHC synthase; MENH, SHCHC synthase; MENC, OSB synthase; MENE, OSB–CoA ligase; MENB, DHNA synthase; TEH4, putative DHNA–CoA thioesterase (DHNAT); MENA, DHNA phytyltransferase; NDA5, putative demethylphylloquinone oxidoreductase; MENG, putative demethylphylloquinone methyltransferase; CYP25, putative phylloquinone hydroxylase; SEPHCHC, 2‐succinyl‐5‐enolpyruvyl‐6‐hydroxy‐3‐cyclohexene‐1‐carboxylic acid; SHCHC, 2‐succinyl‐6‐hydroxy‐2,4‐cyclohexadiene‐1‐carboxylic acid.; OSB, o‐succinylbenzoic acid; DHNA, 1,4‐dihydroxy‐2‐naphthoate.
